CSTB (Homo sapiens): relations recorded in Comparative Toxicogenomics Database
This database curates links between chemicals and genes. Its gene-to-gene pairs are inferred by rule, often only because both genes are linked to the same chemical, so the cited papers may not show a direct effect.

CSTB has its expression controlled by PPARG [PMID 16197558].
CSTB has its state changed by OGA.
CSTB is affected by 3,4-dichloroaniline [PMID 24172598]; 4,4'-sulfonyldiphenol [PMID 34186270]; Arsenic Trioxide [PMID 19364129, 30093655]; Delta(9)-tetrahydrocannabinol [PMID 18163980]; all-trans-retinoic acid [PMID 30093655]; atrazine [PMID 18585445]; bisphenol A [PMID 30903817, 37567409]; chloropicrin [PMID 26352163]; ciglitazone [PMID 16197558]; copper(II) chloride; copper(II) sulfate [PMID 19549813]; cyclosporin A [PMID 25562108]; diallyl trisulfide [PMID 16344271]; diazinon [PMID 22964155]; diuron [PMID 24172598]; doxorubicin [PMID 29803840]; enzyme inhibitor [PMID 23301498]; formaldehyde [PMID 23649840]; isotretinoin [PMID 20436886]; ivermectin [PMID 32959892]; perfluorodecanoic acid [PMID 32916415]; perfluorononanoic acid [PMID 32916415]; perfluoroundecanoic acid [PMID 32916415]; ribonucleotide; sarin [PMID 19522546].
CSTB is affected by sunitinib [PMID 31533062]; tamoxifen [PMID 14699072, 17555576]; temozolomide [PMID 31758290]; tetrahydropalmatine [PMID 20109541]; tetrathiomolybdate(2-) [PMID 37290678]; trichostatin A [PMID 28542535]; tris(2-butoxyethyl) phosphate [PMID 29024780]; valproic acid [PMID 23179753, 29154799].